# AMFR-DERL1-VCP complex

Organism: Homo sapiens
Source: CORUM
Cell line: HEK 293 cells
Purification: anti tag coimmunoprecipitation
Reference: PMID 17872946

The authors identified SVIP as the first endogenous inhibitor of ERAD (ER-associated degradation) that uses a novel mechanism through inhibiting the assembly of the gp78-p97/VCP-Derlin1 complex. The data suggest that p97/VCP and Derlin1 can form a complex with either gp78 or SVIP. The gp78 complex facilitates ERAD, whereas the SVIP complex inhibits ERAD.

Subunits (3):
- AMFR (autocrine motility factor receptor): E3 ubiquitin-protein ligase AMFR
- DERL1 (derlin 1): Derlin-1
- VCP (valosin containing protein): Transitional endoplasmic reticulum ATPase

Synonyms: gp78-p97/VCP-DERL1 complex
Functions: endoplasmic reticulum; ubiquitin-dependent protein catabolic process; endoplasmic reticulum unfolded protein response; proteasome-mediated ubiquitin-dependent protein catabolic process
